CPS1 (Homo sapiens): relations recorded in Recon X
The pairs below are inferred automatically from reactions and complexes. Any citations are for those, not for the pair itself.

CPS1 catalyses a step that follows the step catalysed by ACSL1 [PMID 1550832, 9784915, 10479480, 10675551, 11707336]; ACSL3 [PMID 1550832, 9784915, 10479480, 10675551, 11707336]; ACSL4 [PMID 1550832, 9784915, 10479480, 10675551, 11707336]; ACSL5 [PMID 1550832, 9784915, 10479480, 10675551, 11707336]; ACSM1 [PMID 1550832, 3297476, 11470804]; ACSS1 [PMID 1550832, 4326157, 11150295]; AK2 [PMID 195572, 1550832, 8843353, 9434148, 11485571]; AK3 [PMID 1550832, 11485571]; AMT [PMID 10347186, 12853138, 15355973]; ASRGL1 [PMID 6249820, 7248316, 10347186, 11984834, 12853138, 19839645]; CA5A [PMID 10347186, 10677517, 12853138]; CA5B [PMID 10347186, 10677517, 12853138]; DLD [PMID 10347186, 12853138, 15355973]; GCSH [PMID 10347186, 12853138, 15355973]; GLDC [PMID 10347186, 12853138, 15355973]; GLUD2 [PMID 3368458, 10347186, 12324473, 12853138]; GMPS [PMID 1550832, 4073493]; HIBCH [PMID 3888072, 10347186, 12853138]; HLCS [PMID 1550832]; MAN1C1 [PMID 319948, 894284, 3003502, 4436326, 5114531, 10347186 and 1 more]; MCCC1 [PMID 6249820, 7059658, 10347186, 11181649, 11406611, 12853138]; MCCC2 [PMID 6249820, 7059658, 10347186, 11181649, 11406611, 12853138].
CPS1 catalyses a step that precedes the step catalysed by COASY [PMID 175068, 2893372, 3886433, 4347313, 7248316, 10347186 and 2 more]; OTC [PMID 893420, 3782067, 6249820, 6372096, 7248316, 10347186 and 3 more]; SLC29A1 [PMID 1550832, 10722669, 12838422, 14607828].
CPS1 controls consumption of adenosine 5'-monophosphate [PMID 1550832]; ammonium [PMID 6249820, 7248316, 10347186, 12853138]; hydrogencarbonate [PMID 6249820, 7248316, 10347186, 12853138].
CPS1 controls production of adenosine [PMID 1550832]; carbamoyl phosphate(2-) [PMID 6249820, 7248316, 10347186, 12853138].